Automatic matches of the figure's words to Homo sapiens gene names (unchecked): IL6, MB, CD6
Automatic matches of the figure's words to Mus musculus gene names (unchecked): am, Il6, Mb, Socs3, Cd6

Caption: (a) Activation of PRRs by M.tb and/or M.tb cell wall components, and downstream responses. TLR activation by M.tb cell wall components 38 kDa glycoprotein, LpqH, or PIMs promote inflammation; in contrast, LprA, LprG, PhoS1, LM and LAM increase the expression of anti-inflammatory mediators such as IL-10, IL-4 and TGF-β which enhance M.tb growth. MR-mediated phagocytosis of M.tb or MR stimulation by ManLAM delays P-L fusion and enhances PPARγ expression, leading to increased M.tb growth. TDM binding to Mincle or ManLAM to Dectin II enhance TNF1, IL-12 and IL-6 leading to granuloma formation and M.tb control. (b) Negative regulators of macrophage responses to M.tb and/or cell wall components. M.tb or ManLAM stimulation enhances the expression of various negative regulators, e.g. IRAK-M, SOCS-1 and SOCS-3, PPARγ, and TR4 as well as IL-10 and type I-IFNs which suppress host protective inflammatory mediators and promote M.tb growth. (c) Regulation of macrophage microRNAs and their functions in response to M.tb and/or cell wall components. miRNAs are important immune regulators during M.tb infection. Increased miR-125b targets TNFα for degradation, and miR-124 and miR-147 target TLR pathway genes such as MyD88 and TRAF6, are highly induced by M.tb infection and promote M.tb growth. (d) Impact of macrophage lipid mediators in response to M.tb and/or cell wall components. Lipid metabolites such as PGE2, LXA4 and LTB4 also regulate the macrophage immune response during M.tb infection. PGE2 and LXA4 are anti-inflammatory and promote M.tb growth. In contrast, LTB4 enhances bacterial killing during the early stage of infection and later promotes M.tb growth.
Paper: Macrophage immunoregulatory pathways in tuberculosis. Murugesan V.S. Rajaram, et al. Semin Immunol. ;26(6):471-485. PMC4314327, F3
Pathway figure: Macrophage immunoregulatory pathways in tuberculosis
